5,3'-dihydroxy-3,6,7,8,4'-pentamethoxyflavone
Homo sapiens, Comparative Toxicogenomics Database, MeSH C094782

Interactions in context:
- 5,3'-dihydroxy-3,6,7,8,4'-pentamethoxyflavone inhibits the reaction [[ABCB1 protein results in decreased susceptibility to Doxorubicin] promotes the reaction [Tetradecanoylphorbol Acetate results in increased expression of ABCB1 mRNA]] (PMID 20438634, 20438634)
- [ABCB1 protein results in decreased susceptibility to Doxorubicin] affects the reaction [5,3'-dihydroxy-3,6,7,8,4'-pentamethoxyflavone inhibits the reaction [Tetradecanoylphorbol Acetate results in increased expression of VEGFA mRNA]] (PMID 20438634)
- 5,3'-dihydroxy-3,6,7,8,4'-pentamethoxyflavone inhibits the reaction [Tetradecanoylphorbol Acetate results in increased expression of BCL2A1 mRNA] (PMID 20438634)
- 5,3'-dihydroxy-3,6,7,8,4'-pentamethoxyflavone inhibits the reaction [Tetradecanoylphorbol Acetate results in increased expression of CCL2 mRNA] (PMID 20438634)
- 5,3'-dihydroxy-3,6,7,8,4'-pentamethoxyflavone inhibits the reaction [Tetradecanoylphorbol Acetate results in increased expression of CCND1 mRNA] (PMID 20438634)
- 5,3'-dihydroxy-3,6,7,8,4'-pentamethoxyflavone inhibits the reaction [Tetradecanoylphorbol Acetate results in increased expression of CXCL8 mRNA] (PMID 20438634)
- 5,3'-dihydroxy-3,6,7,8,4'-pentamethoxyflavone inhibits the reaction [Tetradecanoylphorbol Acetate results in increased expression of IL6 mRNA] (PMID 20438634)
- 5,3'-dihydroxy-3,6,7,8,4'-pentamethoxyflavone inhibits the reaction [Tetradecanoylphorbol Acetate results in increased degradation of NFKBIA protein] (PMID 20438634)
- 5,3'-dihydroxy-3,6,7,8,4'-pentamethoxyflavone inhibits the reaction [Tetradecanoylphorbol Acetate results in increased phosphorylation of RELA protein] (PMID 20438634)
- 5,3'-dihydroxy-3,6,7,8,4'-pentamethoxyflavone inhibits the reaction [Tetradecanoylphorbol Acetate results in increased expression of TNFAIP3 mRNA] (PMID 20438634)
- 5,3'-dihydroxy-3,6,7,8,4'-pentamethoxyflavone inhibits the reaction [Tetradecanoylphorbol Acetate results in increased expression of VEGFA mRNA] (PMID 20438634)

Effects on cell and tissue processes:
- 5,3'-dihydroxy-3,6,7,8,4'-pentamethoxyflavone results in increased apoptotic process, in K562 Cells (PMID 20438634)
- 5,3'-dihydroxy-3,6,7,8,4'-pentamethoxyflavone inhibits the reaction [[Tetradecanoylphorbol Acetate results in increased activity of NFE2L2 protein] which results in increased DNA binding], in K562 Cells (PMID 20438634)
